isosafrole
organism not stated, Comparative Toxicogenomics Database, MeSH C015959

Isosafrole results in increased expression of:
- CYP1A2 (PMID 3377821)
